Type: protein
Organism: Homo sapiens

Curated causal relations that act on it:
1. CD2AP (CD2-associated protein) up-regulates the activity of [this protein] by binding.
  Evidence (PMID 29175910; Homo sapiens, HEK-293 cell, U2-OS cell): One such regulator is the adaptor protein CD2AP, which delivers capping proteins to the barbed ends of polymerizing F-actin. Capping growing filaments can promote the formation of actin branches by increasing the G-actin pool available to form branches
2. FHOD1 (FH1/FH2 domain-containing protein 1) stabilizes [this protein] by binding.
  Evidence (PMID 14576350; Homo sapiens): Fhos, a mammalian formin, directly binds to F-actin via a region N-terminal to the FH1 domain and forms a homotypic complex via the FH2 domain to promote actin fiber formation
3. FKBP15 (FK506-binding protein 15) up-regulates the activity of [this protein] by binding.
  Evidence (PMID 19121306; Homo sapiens, HEK-293 cell): However, we did detect WAFL binding to bothWIP and actin by immunoprecipitation (Fig. 4). In conclusion, we propose a model whereby WAFL associates toendocytic vesicles by its coiled-coil domain and is involved in actin-based movement of early endosomes via WIP and binding to actin.
4. GFAP (Glial fibrillary acidic protein) up-regulates the quantity of [this protein] by binding.
  Evidence (PMID 31626364; Homo sapiens, astrocyte): GFAP is the major cytoskeletal element and scaffold of astrocytes In astrocytes, GFAP has close interaction with F-actin molecularly and functionally.
5. MYO5A (Unconventional myosin-Va) up-regulates the activity of [this protein] by binding.
  Evidence (PMID 21077886; Homo sapiens): Myosin Va regulates exocytosis of large dense-core vesicles (LDCVs). interestingly, inhibition of myosin Va potentiates LDCV exocytosis to the same extent as F-actin depolymerization does, suggesting that myosin Va cooperates with the actin cytoskeleton to impede or control LDCV exocytosis
6. SYN1 (Synapsin-1) up-regulates the activity of [this protein] by binding.
  Evidence (PMID 15265865; Homo sapiens, neuron): Synapsins, a family of neuron-specific phosphoproteins, have been demonstrated to regulate the availability of synaptic vesicles for exocytosis by binding to both synaptic vesicles and the actin cytoskeleton in a phosphorylation-dependent manner.
7. SYN2 (Synapsin-2) up-regulates the activity of [this protein] by binding.
  Evidence (PMID 15265865; Homo sapiens, neuron): Synapsins, a family of neuron-specific phosphoproteins, have been demonstrated to regulate the availability of synaptic vesicles for exocytosis by binding to both synaptic vesicles and the actin cytoskeleton in a phosphorylation-dependent manner.
8. SYN3 (Synapsin-3) up-regulates the activity of [this protein] by binding.
  Evidence (PMID 15265865; Homo sapiens, neuron): Synapsins, a family of neuron-specific phosphoproteins, have been demonstrated to regulate the availability of synaptic vesicles for exocytosis by binding to both synaptic vesicles and the actin cytoskeleton in a phosphorylation-dependent manner.
9. IGF2BP1 (Insulin-like growth factor 2 mRNA-binding protein 1) up-regulates the quantity of [this protein] by post transcriptional regulation.
  Evidence (PMID 21734271; Rattus norvegicus, cerebral cortical neuron): We found that ZBP1 is necessary for netrin-1 stimulated local translation of β-actin mRNA in axonal growth cones. ZBP1 binds to β-actin mRNA in the soma and transports it to the growth cone on microtubules.
10. NTN1 (Netrin-1) up-regulates the quantity of [this protein] by post transcriptional regulation.
  Evidence (PMID 16980963; Xenopus laevis laevis, retinal cone): Netrin-1 induces β-actin translation driven by its 3'UTR.
11. CKB (Creatine kinase B-type) up-regulates the quantity of [this protein] by relocalization.
  Evidence (PMID 19333390; Homo sapiens, astrocyte): In summary, data presented here strongly suggest that locally generated ATP is an important regulator for actin-based cytoskeletal dynamics involved in cell extension and motility and that CK-B is a controlling enzyme in the compartmentalization of ATP availability. CK-B co-localizes with cortical actin and facilitates spreading of astrocytes
12. IPP complex (complex: LIMS3, LIMS4, LIMS1, ILK, LIMS2, PARVA) up-regulates the activity of [this protein] by relocalization.
  Evidence (PMID 27590440): Apart from binding with integrins on the membrane, IPP complex can interact with the cytoskeleton as well as many signaling proteins inside the cell. Up to now, dozens of IPP complex-related proteins have been identified. One of these proteins is parvin that binds to F-actin, thus connecting ECM with cytoskeleton.17 In the following, we will discuss PINCH-interacting proteins and their roles.
13. TAGLN2 (Transgelin-2) down-regulates the activity of [this protein] by binding.
  Evidence (PMID 21577206): Taken together, our data propose a novel, oncogene-tumor suppressor interplay, where oncogenic PFTK1 confers HCC cell motility through inactivating the actin-binding motile suppressing function of TAGLN2 via phosphorylation.

Regulated entity: ACTB
Identifier: P60709
Protein name: Actin, cytoplasmic 1